Curated chemical-gene interactions, Comparative Toxicogenomics Database
Organism: Mus musculus

The compound results in increased expression of protein:
- Bax (PMID 17977900)

The compound results in increased activity of protein:
- Casp3 (PMID 17977900)

Interactions in context:
- [the compound co-treated with Phosphatidylserines] promotes the reaction [SMPD3 protein results in increased degradation of Sphingomyelins] (PMID 12566438)

Effects on cell and tissue processes:
- the compound inhibits the reaction [Adenosine Triphosphate results in increased phospholipid catabolic process], in Peritoneal Cavity, Macrophages, Cells, Cultured (PMID 23041292)
- the compound inhibits the reaction [[Adenosine Triphosphate results in increased phospholipid catabolic process] which results in increased abundance of Arachidonic Acid], in Peritoneal Cavity, Macrophages, Cells, Cultured (PMID 23041292)
- the compound inhibits the reaction [[Adenosine Triphosphate results in increased phospholipid catabolic process] which results in increased abundance of Oleic Acid], in Peritoneal Cavity, Macrophages, Cells, Cultured (PMID 23041292)

Compound: Magnesium Chloride (MeSH D015636)
